SP4: pathway-derived functional interactions
Reactome functional interaction network. Organism: Homo sapiens.

- SP4 acts on [expression control] ABCA2, CCND1, GPD2.